Curated model of A. baumannii AYE (BioModels MODEL2406250007): Glycolysis/Gluconeogensis/Butanoate metabolism
Organism: Acinetobacter baumannii AYE
1 reaction.

reaction | equation | compartment | EC | gene rule | PMID
Acetolactate synthase (step 1) | H+ + Pyruvate + Thiamine diphosphate → 2-(alpha-Hydroxyethyl)thiamine diphosphate + CO2 | cytosol | - | - | -